MNXR183236: caffeine:ubiquinone oxidoreductase

Reaction: ubiquinol-2 (MNXM13204) + 1,3,7-Trimethyluric acid (MNXM1368926) = caffeine (MNXM680) + ubiquinone-2 (MNXM723089) + H2O (WATER)
Mass and charge balanced.

The same reaction in each source database:
- ModelSEED rxn39881 (caffeine:ubiquinone oxidoreductase): H2O + Caffeine + Q = QH2 + 1,3,7-Trimethyluric acid
